L-arginine biosynthesis in Yersinia pestis bv. Antiqua (strain Angola)

Class: Amino-acid biosynthesis

Regulator: Arginine repressor, gene argR (YpAngola_A3970), UniProt A9R583
  Location: Cytoplasm
  Function: Regulates arginine biosynthesis genes.

Sub-pathway: L-arginine from L-ornithine and carbamoyl phosphate
Step 2 of 3: Argininosuccinate synthase, gene argG (YpAngola_A1695), UniProt A9R622, EC 6.3.4.5
  L-citrulline + L-aspartate + ATP = 2-(N(omega)-L-arginino)succinate + AMP + diphosphate + H(+) [RHEA:10932]
  Location: Cytoplasm
  Evidence for the pathway: by sequence model
Step 3 of 3: Argininosuccinate lyase, gene argH (YpAngola_A3896), UniProt A9R514, EC 4.3.2.1
  2-(N(omega)-L-arginino)succinate = fumarate + L-arginine [RHEA:24020]
  Location: Cytoplasm
  Evidence for the pathway: by sequence model

Sub-pathway: N(2)-acetyl-L-ornithine from L-glutamate
Step 1 of 4: Amino-acid acetyltransferase, gene argA (YpAngola_A3229), UniProt A9R2Q4, EC 2.3.1.1
  L-glutamate + acetyl-CoA = N-acetyl-L-glutamate + CoA + H(+) [RHEA:24292]
  Location: Cytoplasm
  Evidence for the pathway: by sequence model
Step 2 of 4: Acetylglutamate kinase, gene argB (YpAngola_A3897), UniProt A9R515, EC 2.7.2.8
  N-acetyl-L-glutamate + ATP = N-acetyl-L-glutamyl 5-phosphate + ADP [RHEA:14629]
  Location: Cytoplasm
  Function: Catalyzes the ATP-dependent phosphorylation of N-acetyl-L-glutamate.
  Evidence for the pathway: by sequence model
